Ugcg (Ceramide glucosyltransferase, Q9R0E0), Rattus norvegicus
============================================================

Lipid metabolism enzyme curated in SwissLipids (SLP:000000912). Curated reactions: 1.

- Ceramide (d18:1(4E)) + UDP-alpha-D-glucose => H+ + UDP + Glucosyl ceramide (d18:1(4E)) [RHEA:12089]